Left side:
- prostaglandin E1 [prostaglandin E1(1−)]: CHEBI:57397; formula C20H33O5, charge -1; SMILES CCCCC[C@H](O)/C=C/[C@H]1[C@H](O)CC(=O)[C@@H]1CCCCCCC(=O)[O-]
- NAD(+) [NAD(1−)]: CHEBI:57540; formula C21H26N7O14P2, charge -1; SMILES NC(=O)c1ccc[n+]([C@@H]2O[C@H](COP(=O)([O-])OP(=O)([O-])OC[C@H]3O[C@@H](n4cnc5c(N)ncnc54)[C@H](O)[C@@H]3O)[C@@H](O)[C@H]2O)c1
Right side:
- 15-oxoprostaglandin E1 [15-dehydro-prostaglandin E1(1−)]: CHEBI:57401; formula C20H31O5, charge -1; SMILES CCCCCC(=O)/C=C/[C@H]1[C@H](O)CC(=O)[C@@H]1CCCCCCC(=O)[O-]
- NADH [NADH(2−)]: CHEBI:57945; formula C21H27N7O14P2, charge -2; SMILES NC(=O)C1=CN([C@@H]2O[C@H](COP(=O)([O-])OP(=O)([O-])OC[C@H]3O[C@@H](n4cnc5c(N)ncnc54)[C@H](O)[C@@H]3O)[C@@H](O)[C@H]2O)C=CC1
- H(+) [hydron]: CHEBI:15378; formula H, charge 1; SMILES [H+]
Reaction SMILES (left to right): CCCCC[C@H](O)/C=C/[C@H]1[C@H](O)CC(=O)[C@@H]1CCCCCCC(=O)[O-].NC(=O)C1=CC=C[N+]([C@@H]2O[C@H](COP(=O)([O-])OP(=O)([O-])OC[C@H]3O[C@@H](N4C=NC5=C4N=CN=C5N)[C@H](O)[C@@H]3O)[C@@H](O)[C@H]2O)=C1>>CCCCCC(=O)/C=C/[C@H]1[C@H](O)CC(=O)[C@@H]1CCCCCCC(=O)[O-].NC(=O)C1=CN([C@@H]2O[C@H](COP(=O)([O-])OP(=O)([O-])OC[C@H]3O[C@@H](N4C=NC5=C4N=CN=C5N)[C@H](O)[C@@H]3O)[C@@H](O)[C@H]2O)C=CC1.[H+]
Status: approved, chemically balanced.

Enzymes curated in Swiss-Prot (6 proteins, 6 organisms):
- Homo sapiens (Human): HPGD, 15-hydroxyprostaglandin dehydrogenase [NAD(+)] (P15428; physiological direction left-to-right; experimental; PMID:8086429)
- Bos taurus (Bovine): HPGD, 15-hydroxyprostaglandin dehydrogenase [NAD(+)] (Q3T0C2; physiological direction left-to-right; by similarity)
- Cavia porcellus (Guinea pig): HPGD, 15-hydroxyprostaglandin dehydrogenase [NAD(+)] (P70684; physiological direction left-to-right; by similarity)
- Macaca fascicularis (Crab-eating macaque) (Cynomolgus monkey): HPGD, 15-hydroxyprostaglandin dehydrogenase [NAD(+)] (Q8MJY8; physiological direction left-to-right; by similarity)
- Mus musculus (Mouse): Hpgd, 15-hydroxyprostaglandin dehydrogenase [NAD(+)] (Q8VCC1; physiological direction left-to-right; by similarity)
- Rattus norvegicus (Rat): Hpgd, 15-hydroxyprostaglandin dehydrogenase [NAD(+)] (O08699; physiological direction left-to-right; by similarity)

Literature: PMID:8086429

These participants make up RHEA:16477: prostaglandin E1 + NAD(+) = 15-oxoprostaglandin E1 + NADH + H(+)
